Curated model of A. baumannii AB0057 (BioModels MODEL2406250011): Alanine and aspartate metabolism
Organism: Acinetobacter baumannii AB0057
10 reactions and 19 genes.

reaction | equation | compartment | EC | gene rule | PMID
Alanine racemase | L-alanine ⇌ D-alanine | cytoplasm | 5.1.1.1 | 480119.5.peg.143 or 480119.5.peg.2427 | -
D-alanine-D-alanine ligase (reversible) | 2 D-alanine + ATP → ADP + D-Alanyl-D-alanine + H+ + phosphate | cytoplasm | 6.3.2.4 | unknown gene | -
D-Amino acid dehydrogenase | D-alanine + FAD + H2O → FADH2 + Ammonium + pyruvate | cytoplasm | 1.4.99.1 | g.1744.peg.1755 or g.1744.peg.793 | -
B alanine pyruvate aminotransferase | 2-methyl-3-oxopropanoate + L-alanine ⇌ (S)-3-aminoisobutyric acid + pyruvate | cytoplasm | 2.6.1.18 | g.1744.peg.1244 | -
N-Acetyl-L-aspartate amidohydrolase | N-acetyl-L-aspartate(2-) + H2O → acetate + L-aspartate(1-) | cytoplasm | 3.5.1.15, 3.5.1.14 | g.1744.peg.3359 | -
argininosuccinate synthase, reversible | L-aspartate(1-) + ATP + L-citrulline ⇌ AMP + N(omega)-(L-Arginino)succinate + H+ + Diphosphate | cytoplasm | 6.3.4.5 | 480119.5.peg.1129 | -
Argininosuccinate lyase | N(omega)-(L-Arginino)succinate ⇌ L-argininium(1+) + Fumarate | cytoplasm | 4.3.2.1 | 480119.5.peg.345 | -
L-aspartase | L-aspartate(1-) → Fumarate + Ammonium | cytoplasm | 4.3.1.1 | 480119.5.peg.1197 | -
Aspartate transaminase | 2-Oxoglutarate + L-aspartate(1-) ⇌ L-glutamate(1-) + Oxaloacetate | cytoplasm | 2.6.1.1 | 480119.5.peg.1604 or 480119.5.peg.1652 or 480119.5.peg.2263 or 480119.5.peg.242 or 480119.5.peg.2562 or 480119.5.peg.2847 or 480119.5.peg.3677 or 480119.5.peg.3745 | -
L-Asparagine Amidohydrolase / Cyanoamino Acid Metabolism / Nitrogen Metabolism Ec:3.5.1.1 Ec:3.5.1.38 | L-asparagine + H2O → L-aspartate(1-) + Ammonium | cytoplasm | 3.5.1.38 | 480119.5.peg.1650 or 480119.5.peg.495 | -

Genes: 480119.5.peg.143, 480119.5.peg.2427, 480119.5.peg.345, 480119.5.peg.1129, 480119.5.peg.1197, 480119.5.peg.1604, 480119.5.peg.1652, 480119.5.peg.2263, 480119.5.peg.242, 480119.5.peg.2562, 480119.5.peg.2847, 480119.5.peg.3677, 480119.5.peg.3745, g.1744.peg.1755, g.1744.peg.793, g.1744.peg.1244, g.1744.peg.3359, 480119.5.peg.1650, 480119.5.peg.495